Organism: Homo sapiens
Source: DIANA-TarBase

Experimentally supported targets (93):
AGPAT1, AHNAK, ANKZF1, ARL8B, ASH1L, ATP6V0E1, ATXN1L, AZI2, B4GALT1, BHLHE40, BNIP2, C3orf52, CCNT2, CD80, CDH11, CDKN1B, CECR2, CEP250, CHGB, CXorf38, DDX5, DENND4C, EIF4G2, ETS2, FADS1,
FAM107A, FAM3B, FBXO7, FUT4, GTF2A2, H1-7, H2BC15, H2BC21, H2BC8, HIF1A, HLA-DQA1, HNRNPC, IL5RA, IRF8, KAT6A, KCNN2, KDM6B, KPNA6, LMO4, LYSMD3, MARCHF6, MEF2D, METTL9, MOB1B, MTHFR,
MTUS1, MYO5B, NAP1L3, NOP56, PCNX1, PDZD8, PIAS4, PLEKHA2, PRDM2, PRRC2A, PUS7, RAB3IP, RBAK, RC3H1, RER1, SAP130, SEC23IP, SEPTIN2, SEPTIN8, SETD2, SNX14, SON, SPATA13, STK4, SUMO1,
SYT13, TCAF1, TEAD2, TIA1, TMPRSS2, TRIM66, TSR1, UBB, UBN2, USP9Y, VPS13D, XRCC5, YIPF2, YWHAG, ZNF268, ZNF346, ZNF652, ZNF93

microRNA: hsa-miR-146a-3p
